XMP biosynthesis via salvage pathway in Phocaeicola vulgatus (strain ATCC 8482 / DSM 1447 / JCM 5826 / CCUG 4940 / NBRC 14291 / NCTC 11154) (Bacteroides vulgatus)

Class: Purine metabolism

Sub-pathway: XMP from xanthine
Step 1 of 1: Xanthine phosphoribosyltransferase, gene xpt (BVU_2532), UniProt A6L3C5, EC 2.4.2.22
  XMP + diphosphate = xanthine + 5-phospho-alpha-D-ribose 1-diphosphate [RHEA:10800]
  Location: Cytoplasm
  Function: Converts the preformed base xanthine, a product of nucleic acid breakdown, to xanthosine 5'-monophosphate (XMP), so it can be reused for RNA or DNA synthesis.
  Evidence for the pathway: by sequence model
